A KEGG ortholog group

## Diseases
  Cone-rod dystrophy and cone dystrophy (H00481)

## Functional classification
  KEGG Orthology (KO) > Brite Hierarchies > Protein families: signaling and cellular processes > Cilium and associated proteins
  KEGG Orthology (KO) > Brite Hierarchies > Protein families: signaling and cellular processes > Cytoskeleton proteins
  Enzymes > 6. Ligases > 6.3  Forming carbon-nitrogen bonds > 6.3.2  Acid-D-amino-acid ligases (peptide synthases) > 6.3.2.61  tubulin-glutamate ligase
  Cilium and associated proteins > Primary cilia and associated proteins > Tubulin polyglutamylase and associated proteins
  Cytoskeleton proteins > Eukaryotic cytoskeleton proteins > Microtubules > Tubulin-binding proteins > Tubulin modification proteins > Tubulin polyglutamylases

The ortholog described above: tubulin polyglutamylase TTLL5
KEGG ortholog K16602
Symbol: TTLL5
EC: 6.3.2.61

## Genes in model organisms
  Homo sapiens (human): TTLL5
  Mus musculus (house mouse): Ttll5
  Drosophila melanogaster (fruit fly): TTLL5
  Caenorhabditis elegans (nematode): ttll-5
  Rattus norvegicus (rat): Ttll5
  Danio rerio (zebrafish): ttll5

## Cross-references
  GO: 0070740

## References
  Janke C et al. Tubulin polyglutamylase enzymes are members of the TTL domain protein family. Science 308:1758-62 (2005) doi:10.1126/science.1113010
  van Dijk J et al. A targeted multienzyme mechanism for selective microtubule polyglutamylation. Mol Cell 26:437-48 (2007) doi:10.1016/j.molcel.2007.04.012
